Caption: Control experiments to elucidate the proposed reaction pathway
Paper: A One-Pot Selective Synthesis of N-Boc Protected Secondary Amines: Tandem Direct Reductive Amination/N-Boc Protection. Raghupathi Neelarapu, et al. Tetrahedron. ;68(35):7056-7062. PMC3404846, S3
Pathway figure: Control experiments to elucidate the proposed reaction pathway
